RHEA:11428: glucose oxidase

Enzyme classification: EC 1.1.3.4, glucose oxidase; EC 1.1.3.5, hexose oxidase
Equation: beta-D-glucose + O2 = D-glucono-1,5-lactone + H2O2
Left side:
- beta-D-glucose [β-D-glucose]: CHEBI:15903; formula C6H12O6, charge 0; SMILES OC[C@H]1O[C@@H](O)[C@H](O)[C@@H](O)[C@@H]1O
- O2 [dioxygen]: CHEBI:15379; formula O2, charge 0; SMILES O=O
Right side:
- D-glucono-1,5-lactone: CHEBI:16217; formula C6H10O6, charge 0; SMILES O=C1O[C@H](CO)[C@@H](O)[C@H](O)[C@H]1O
- H2O2 [hydrogen peroxide]: CHEBI:16240; formula H2O2, charge 0; SMILES OO
Reaction SMILES (left to right): OC[C@H]1O[C@@H](O)[C@H](O)[C@@H](O)[C@@H]1O.O=O>>O=C1O[C@H](CO)[C@@H](O)[C@H](O)[C@H]1O.[H]OO[H]
Status: approved, chemically balanced.
Gene Ontology function: GO:0046562 beta-D-glucose oxidase activity
Cross-references: MetaCyc GLUCOSE-OXIDASE-RXN; KEGG R01522

Enzymes curated in Swiss-Prot (10 proteins, 9 organisms):
- Aspergillus niger: gox, Glucose oxidase (P13006; physiological direction left-to-right; experimental; PMID:14188176, PMID:14257628, PMID:14299649, PMID:15450808, PMID:2406261, PMID:24283586, PMID:28631058, PMID:28939970, PMID:34500289, PMID:36892276, PMID:4299571, PMID:7826581)
- Chondrus crispus (Carrageen Irish moss) (Polymorpha crispa): HOX, Hexose oxidase (P93762; experimental; PMID:9111074)
- Microdochium nivale (Pink snow mold) (Lanosa nivalis): MnCO, Carbohydrate oxidase (I1SB12; experimental; PMID:11179980)
- Penicillium amagasakiense: Glucose oxidase (P81156; physiological direction left-to-right; experimental; PMID:10749686, PMID:14412928, PMID:15450808, PMID:21040747, PMID:22112275, PMID:9210339, PMID:9546178)
- Penicillium chrysogenum (Penicillium notatum): GOD, Glucose oxidase (K9L4P7; physiological direction left-to-right; experimental; PMID:12793202, PMID:15546411, PMID:23352906, PMID:23775209, PMID:3116021)
- Penicillium expansum (Blue mold rot fungus): gox1, Glucose oxidase 1 (A0A0A2JC26; physiological direction left-to-right; experimental; PMID:22352719); gox1, Glucose oxidase 2 (A0A0A2K2F6; physiological direction left-to-right; experimental; PMID:18943660, PMID:22352719)
- Talaromyces flavus: GOX, Glucose oxidase (Q92452; physiological direction left-to-right; experimental; PMID:18944912, PMID:8795208)
- Talaromyces variabilis (Penicillium variabile): gox, Glucose oxidase (Q70FC9; physiological direction left-to-right; experimental; PMID:14962046)
- Aspergillus carbonarius (strain ITEM 5010): ASPCADRAFT_208051, Glucose oxidase (A0A1R3RM75; physiological direction left-to-right; curator inference; PMID:33169928)

Literature: PMID:11179980, PMID:10216293, PMID:8421298, PMID:4708670, PMID:9111074
